Organism: Homo sapiens

Regulation collected from pathway and interaction resources:
- MAP3K3 (Mitogen-activated protein kinase kinase kinase 3) acts on [this gene product] [PhosphoPoint, SPIKE; PMID 14743216, 17145710]
- Signalling regulators without a cited paper, each inhibits [this gene product]: PHGDH [Wang]
- AR (Androgen receptor) regulates transcription of [this gene product] [HTRIdb; PMID 20610535]
- FOXP3 (Forkhead box protein P3) regulates transcription of [this gene product] [HTRIdb; PMID 20554955]
- Binding partners, no direction known: NRBF2 [SPIKE; PMID 20562859]

Intercellular roles and location: extracellular, intracellular, receptor

Target: CPVL
Identifier: Q9H3G5
Protein name: Probable serine carboxypeptidase CPVL